MNXR175812: RXN-9724.c

Reaction: Pelargonidin = (-)-epiafzelechin
Not balanced or not checked.
Compounds:
- Pelargonidin (MNXM1369124; seedM:cpd03501), C15H9O5, charge -1, SMILES O=C1C=C([O-])C2=CC(=O)C(C3=CC=C(O)C=C3)OC2=C1
- (-)-epiafzelechin (MNXM6488; chebi:31028), C15H14O5, charge 0, SMILES OC1=CC=C([C@H]2OC3=CC(O)=CC(O)=C3C[C@H]2O)C=C1
EC numbers: 1.3.1.77 (anthocyanidin reductase [(2R,3R)-flavan-3-ol-forming])

The same reaction in each source database:
- ModelSEED rxn21055 (RXN-9724.c): 4 H+ + Pelargonidin = epi-Afzelechin
